Regulon: SMb21706 regulon
Organism: Rhizobium etli CFN 42
Source: RegPrecise 3
Regulator type: Transcription factor
Regulation mode: repressor
Size: 6 genes in 1 operons
Method: comparative genomics reconstruction; positions are relative to the first gene's start codon
Biological process: Sugar utilization
Regulator family: LacI
Regulator locus tag: RHE_CH03845
Regulog: SMb21706 - Rhizobiales

Regulated operons:
Operon SMb21706-SMb20634-SMb20633-SMb20632-PF07944-SMb20630
  Sites: ATGAGAAAACCTTTTCTCAC at -182 (score 6.6); TTGGTAAAAGCTTTTCTCAA at -150 (score 6.2)
  SMb21706 (RHE_CH03845): Transcriptional regulator, LacI family
  SMb20634 (RHE_CH03844): sugar ABC transporter, periplasmic solute-binding protein
  SMb20633 (RHE_CH03843): sugar ABC transporter, permease protein
  SMb20632 (RHE_CH03842): sugar ABC transporter, permease protein
  PF07944 (RHE_CH03841): Protein of unknown function DUF1680
  SMb20630 (RHE_CH03840): sugar ABC transporter, ATP binding protein
